Organism: Escherichia coli O1:K1 / APEC

Member: Glycerol-3-phosphate dehydrogenase [NAD(P)+], gene gpsA (Ecok1_35910), UniProt A1AHE5, EC 1.1.1.94
  dihydroxyacetone phosphate + NADH + H(+) => sn-glycerol 3-phosphate + NAD(+) [RHEA:11092]
  dihydroxyacetone phosphate + NADPH + H(+) => sn-glycerol 3-phosphate + NADP(+) [RHEA:11096]
  Location: Cytoplasm
  Evidence for the pathway: by sequence model

Pathway: glycerophospholipid metabolism (membrane lipid metabolism) in Escherichia coli O1:K1 / APEC.
